7alpha-hydroxycholest-4-en-3-one (Homo sapiens): relations recorded in Recon X
The pairs below are inferred automatically from reactions and complexes. Any citations are for those, not for the pair itself.

7alpha-hydroxycholest-4-en-3-one is produced from 20-hydroxycholesterol [PMID 1401999, 10599696, 11067870, 11454857]; 25-hydroxycholesterol [PMID 12679481]; 26-hydroxycholesterol; 5beta-cholestane-3alpha,7alpha-diol [PMID 11454857].
7alpha-hydroxycholest-4-en-3-one is used to produce 20-hydroxycholesterol [PMID 1401999, 10599696, 11067870, 11454857]; 25-hydroxycholesterol [PMID 12679481]; 26-hydroxycholesterol; 5beta-cholestane-3alpha,7alpha-diol [PMID 11454857]; 7alpha,12alpha-dihydroxycholest-4-en-3-one [PMID 1400444, 10051404]; 7alpha-hydroxy-5beta-cholestan-3-one [PMID 7508385, 12543708].